Glycerophospholipid metabolism in Acinetobacter baumannii (strain SDF)

Class: Membrane lipid metabolism

Member: Glycerol-3-phosphate dehydrogenase [NAD(P)+], gene gpsA (ABSDF1271), UniProt B0VKB4, EC 1.1.1.94
  dihydroxyacetone phosphate + NADH + H(+) => sn-glycerol 3-phosphate + NAD(+) [RHEA:11092]
  dihydroxyacetone phosphate + NADPH + H(+) => sn-glycerol 3-phosphate + NADP(+) [RHEA:11096]
  Location: Cytoplasm
  Evidence for the pathway: by sequence model
